MNXR166872: 4alpha-carboxy-5alpha-cholesta-8,24-dien-3beta-ol:NADP+ 3-oxidoreductase (decarboxylating)

Reaction: CO2 (MNXM13) + zymosterone (MNXM733491) + NADPH (MNXM738702) = NADP(+) (MNXM5) + 4alpha-carboxyzymosterol (MNXM739474)
Mass and charge balanced.
EC numbers: 1.1.1.170 (3beta-hydroxysteroid-4alpha-carboxylate 3-dehydrogenase (decarboxylating))

The same reaction in each source database:
- KEGG R12404 (4alpha-carboxy-5alpha-cholesta-8,24-dien-3beta-ol:NADP+ 3-oxidoreductase (decarboxylating)): 4alpha-Carboxy-5alpha-cholesta-8,24-dien-3beta-ol + NADP+ <=> Zymosterone + NADPH + H+ + CO2
- Rhea 33455: 4alpha-carboxyzymosterol + NADP(+) = zymosterone + CO2 + NADPH
- ModelSEED rxn26960 (RXN66-318.c.metaexp.NADP_NADPH): NADP + 4alpha-carboxy-5alpha-cholesta-8,24-dien-3beta-ol = NADPH + CO2 + 5alpha-cholesta-8,24-dien-3-one
- ModelSEED rxn37537 (RXN66-318.r.metaexp.NADP_NADPH): NADP + 4alpha-carboxy-5alpha-cholesta-8,24-dien-3beta-ol = NADPH + CO2 + 5alpha-cholesta-8,24-dien-3-one
